Left side:
- D-glucose [D-glucopyranose] (outside): CHEBI:4167; formula C6H12O6, charge 0; SMILES OC[C@H]1OC(O)[C@H](O)[C@@H](O)[C@@H]1O
- Na(+) [sodium(1+)] (outside): CHEBI:29101; formula Na, charge 1; SMILES [Na+]
Right side:
- D-glucose [D-glucopyranose] (inside): CHEBI:4167; formula C6H12O6, charge 0; SMILES OC[C@H]1OC(O)[C@H](O)[C@@H](O)[C@@H]1O
- Na(+) [sodium(1+)] (inside): CHEBI:29101; formula Na, charge 1; SMILES [Na+]
Reaction SMILES (left to right): OC[C@H]1OC(O)[C@H](O)[C@@H](O)[C@@H]1O.[Na+]>>OC[C@H]1OC(O)[C@H](O)[C@@H](O)[C@@H]1O.[Na+]
Status: approved, transport across a membrane, chemically balanced.

Enzymes curated in Swiss-Prot (8 proteins, 6 organisms):
- Homo sapiens (Human): SLC5A2, Sodium/glucose cotransporter 2 (P31639; physiological direction left-to-right; experimental; PMID:20980548, PMID:28592437, PMID:34880493, PMID:37217492, PMID:38057552); SLC60A2, Solute carrier family 60 member 2 (Q5TF39; physiological direction left-to-right; by similarity)
- Rattus norvegicus (Rat): Slc5a2, Sodium/glucose cotransporter 2 (P53792; physiological direction left-to-right; experimental; PMID:7493971); Slc60a2, Solute carrier family 60 member 1 (Q80T22; physiological direction left-to-right; experimental; PMID:12590146)
- Danio rerio (Zebrafish) (Brachydanio rerio): slc60a2b, Solute carrier family 60 member 1 (A4QN56; physiological direction left-to-right; by similarity)
- Mus musculus (Mouse): Slc5a2, Sodium/glucose cotransporter 2 (Q923I7; physiological direction left-to-right; by similarity)
- Oryctolagus cuniculus (Rabbit): SLC5A2, Sodium/glucose cotransporter 2 (P26430; physiological direction left-to-right; by similarity)
- Xenopus laevis (African clawed frog): slc60a2, Solute carrier family 60 member 1 (Q569T7; physiological direction left-to-right; by similarity)

Literature: PMID:20980548, PMID:28592437

These participants make up RHEA:70571: D-glucose(out) + Na(+)(out) = D-glucose(in) + Na(+)(in)
Gene Ontology function: GO:0005412 D-glucose:sodium symporter activity
Cross-references: Reactome R-HSA-189208.7; Reactome R-HSA-429567.3; Reactome R-HSA-429613.3; MetaCyc RXN-22596
